Ligand: heparin
Type: metabolite, approved drug

Targets:
1. CoV Spike glycoprotein [S] (binding; pKd 10.1; sars-cov-2; PMID 32653452)
2. CoV Spike glycoprotein [S] (binding; pKd 6.3; sars-cov; PMID 32653452)
3. CoV Spike glycoprotein (binding; pKd 9.0; mers-cov; PMID 32653452)
4. serpin family C member 1 [SERPINC1] (activator, activation, selective; pKd 7.8; human; PMID 23598032)